# MntR regulon

Organism: Xylella fastidiosa 9a5c
Source: RegPrecise 3
Regulator type: Transcription factor
Regulation mode: repressor
Size: 2 genes in 2 operons
Method: comparative genomics reconstruction; positions are relative to the first gene's start codon

Regulated operons:
Operon mntR
  Site: CTTATAGCATTGGCTATACC at -193 (score 5.6)
  mntR (XF1013): Manganese homeostasis transcriptional regulator MntR, DtxR family
Operon mntH
  Site: GGTATAGCCAATGCTATAAG at 9 (score 5.6)
  mntH (XF1015): Manganese transporter, NRAMP family

Biological process: Manganese homeostasis
Effector: Manganese ion, (Mn2+)
Regulator family: DtxR
Regulator locus tag: XF1013
Regulog: MntR - Xanthomonadales
